Organism: Clostridium cellulolyticum H10
Source: RegPrecise 3
Regulator type: RNA regulatory element
Size: 4 genes in 4 operons
Method: comparative genomics reconstruction; positions are relative to the first gene's start codon

Regulated operons:
- SH3/COG0791. Element: CGAAATTAAAAAGCT... at -148 (score 83.2). Genes: SH3/COG0791 (Ccel_1956): SH3 domain / Cell wall-associated hydrolase, COG0791.
- SH3/COG0791. Element: CTTATAAAAGGCTGA... at -171 (score 77.1). Genes: SH3/COG0791 (Ccel_2128): SH3 domain / Cell wall-associated hydrolase, COG0791.
- SH3/COG0791. Element: TACAAAATATGCTGA... at -140 (score 90.3). Genes: SH3/COG0791 (Ccel_0747): SH3 domain / Cell wall-associated hydrolase, COG0791.
- dapB. Element: ATAATTTATCGCTGA... at -281 (score 99.6). Genes: dapB (Ccel_0519): Dihydrodipicolinate reductase (EC 1.3.1.26).

Regulon: ydaO-yuaA regulon
Biological process: Cell wall metabolism; Osmotic stress response
Regulator family: RF00379
Regulog: ydaO-yuaA - Clostridiaceae
